SynGO synapse annotation of Nrg1
Organism: Mus musculus
Type: Gene Ontology causal activity model
Rationale: Fig.1: "Upregulation of PSD-95 and nuclear Nrg-ICD after synaptic activation" Fig.2: "Activation of PSD-95 promoter by the Nrg-ICD and Eos complex on Ikaros sites" Fig.5: "Synaptic activity-dependent activation of PSD-95 promoter by Nrg-ICD" Note: neuregulin-1 levels increase in the nucleus. The orgin of neuregulin-1 is not shown but inferred from the known postsynaptic expression of in the postsynaptic neuron ("the presynaptic cells, the inner and outer hair cells, express ErbB2 and ErbB4 receptors25,27, whereas the postsynaptic neurons, spiral ganglion neurons (SGNs), express Nrg-1 abundantly18,28.") and the relation to the synaptic stimulation.. Experimental description: - "Mice were subjected to broadband sound stimulation in a foam-lined soundproof room (Industrial Acoustics) as described previously" - Species of overexpressed neuregulin-1 is traced to mouse based on blast analysis of primer sequence "ACCAT GTCTG AGGGA GCTGG CGGGA GGT")
Gene products: Nrg1

Annotated activities:
1. activity of Nrg1 [PMID 15494726]
   part of: postsynapse to nucleus signaling pathway (occurs in glutamatergic synapse (part of cochlea)) [PMID 15494726]